Curated chemical-gene interactions, Comparative Toxicogenomics Database
Organism: Macaca fascicularis

Interactions in context:
- the compound inhibits the reaction [SLC22A8 protein results in increased uptake of Cimetidine] (PMID 16291876)
- the compound inhibits the reaction [SLC22A8 protein results in increased uptake of Famotidine] (PMID 16291876)

Compound: Probenecid (MeSH D011339)
